PENTA
Rattus norvegicus, Comparative Toxicogenomics Database, MeSH C064764

Interactions in context:
- PENTA results in decreased cleavage of and results in decreased activity of F2 protein (PMID 8446935)
